hcar1-1 (ZFIN:ZDB-GENE-111111-4)
GO-CAM causal activity model. Organism: Danio rerio.

Annotated activities:
- hcar1-1 has G protein-coupled receptor activity [direct assay: PMID 21862690]